MNXR204159: reaction in the MetaNetX namespace

Reaction: CMP (MNXM1103302) + 1-alkyl 2-acylglycerol 3-phosphoethanolamine (MNXM1563903) + H2O (WATER) = CDP-ethanolamine (MNXM1103456) + 1-alkyl 2-acylglycerol (MNXM1563900)
Not balanced or not checked.
Compounds:
- CMP (MNXM1103302; chebi:60377), C9H12N3O8P, charge -2, SMILES NC1=NC(=O)N([C@@H]2O[C@H](COP(=O)([O-])[O-])[C@@H](O)[C@H]2O)C=C1
- 1-alkyl 2-acylglycerol 3-phosphoethanolamine (MNXM1563903; vmhM:ak2gpe_hs), C6H12NO7P*2, charge 0, SMILES [*]OC[C@H](COP(=O)(O)OCCN)OC([*])=O
- H2O (WATER; mnx:WATER), H2O, charge 0, SMILES [H]O[H]
- CDP-ethanolamine (MNXM1103456; chebi:57876), C11H19N4O11P2, charge -1, SMILES NC1=NC(=O)N([C@@H]2O[C@H](COP(=O)([O-])OP(=O)([O-])OCC[NH3+])[C@@H](O)[C@H]2O)C=C1
- 1-alkyl 2-acylglycerol (MNXM1563900; vmhM:ak2g_hs), C4H6O4*2, charge 0, SMILES [*]OC[C@H](CO)OC([*])=O

The same reaction in each source database:
- VMH AGLPET: h + 1-alkyl 2-acylglycerol + CDP-ethanolamine(1-) => Water + CMP + 1-alkyl 2-acylglycerol 3-phosphoethanolamine
